Reaction: CO2 (MNXM13) + serotonin (MNXM357) = H(+) (MNXM1) + 5-hydroxy-L-tryptophan (MNXM730546)
Mass and charge balanced.
Compounds:
- CO2 (MNXM13; chebi:16526), CO2, charge 0, SMILES O=C=O
- serotonin (MNXM357; chebi:350546), C10H13N2O, charge 1, SMILES [NH3+]CCC1=CNC2=C1C=C(O)C=C2
- H(+) (MNXM1; mnx:PROTON), H, charge 1, SMILES [H+]
- 5-hydroxy-L-tryptophan (MNXM730546; chebi:58266), C11H12N2O3, charge 0, SMILES [NH3+][C@@H](CC1=CNC2=C1C=C(O)C=C2)C(=O)[O-]

The same reaction in each source database:
- KEGG: 5-Hydroxy-L-tryptophan <=> Serotonin + CO2
- MetaCyc: 5-hydroxy-L-tryptophan + H+ => serotonin + CO2
- Rhea: 5-hydroxy-L-tryptophan + H(+) = serotonin + CO2
- ModelSEED: H+ + 5-Hydroxy-L-tryptophan = CO2 + Serotonin
- ModelSEED: H+ + 5-HTP = CO2 + Serotonin
- VMH: h + 5-hydroxy-L-tryptophan => Carbon dioxide + Serotonin

Names: 5-hydroxy-L-tryptophan decarboxy-lyase; 5-Hydroxy-L-tryptophan decarboxy-lyase; R02701; aromatic-L-amino-acid decarboxylase; 5-hydroxytryptophan decarboxylase; DOPA decarboxylase; L-DOPA decarboxylase; RXN3DJ-170.c; aromatic amino acid decarboxylase; aromatic-L-amino-acid carboxy-lyase; aromatic-L-amino-acid carboxy-lyase (tryptamine-forming); hydroxytryptophan decarboxylase; tryptophan decarboxylase
EC numbers: 4.1.1.28 (aromatic-L-amino-acid decarboxylase)
Source identifiers: KEGG R02701, MetaCyc RXN3DJ-170, Rhea 18533, ModelSEED rxn01948, ModelSEED rxn26729, VMH 5HLTDL
MetaNetX MNXR151808
